Possible Homo sapiens genes, matched automatically to the figure's text: MDH2, FBP1, PCK1

Caption: Signaling pathway in the regulation of gluconeogenesis by carbon source-responsive element-binding factors, Cat8p and Sip4p. Adapted from .
Paper: Roles of cis- and trans-Changes in the Regulatory Evolution of Genes in the Gluconeogenic Pathway in Yeast. Ya-Wen Chang, et al. Mol Biol Evol. 2008 Sep;25(9):1863-1875. PMC2515871, F2
Pathway figure: Roles of cis- and trans-Changes in the Regulatory Evolution of Genes in the Gluconeogenic Pathway in Yeast
